HCST
Organism: Homo sapiens
Identifier: Q9UBK5
Protein name: Hematopoietic cell signal transducer

Regulation collected from pathway and interaction resources:
1. MICA (MHC class I polypeptide-related sequence A) acts on HCST [Cellinker; PMID 11513139]
2. MICB (MHC class I polypeptide-related sequence B) acts on HCST [Cellinker; PMID 11513139]
3. MYC (Myc proto-oncogene protein) inhibits HCST [SPIKE; PMID 17093053]
4. ULBP2 (UL16-binding protein 2) acts on HCST [Cellinker; PMID 11513139]
5. ULBP3 (UL16-binding protein 3) acts on HCST [Cellinker; PMID 11513139]
6. Signalling regulators without a cited paper, each activates HCST: LCK [Cui2007, Wang]
7. FOS (Protein c-Fos) induces transcription of HCST [ExTRI, NTNU.Curated; PMID 18097042]
8. JUN (Transcription factor Jun) induces transcription of HCST [ExTRI, NTNU.Curated; PMID 18097042]
9. hsa-miR-186 targets the mRNA of HCST [miRTarBase; PMID 36499501]
10. Binding partners, no direction known: KLRK1 [Cui2007, HPRD, InnateDB, SPIKE, Wang; PMID 10426994, 20890284, 19254476]

Intercellular roles and location: adhesion, cell adhesion, cell surface ligand, intracellular, plasma membrane, plasma membrane transmembrane, receptor, transmembrane